Organism: Rattus norvegicus

Ligands in cell-cell communication lists:
Adam15 (Disintegrin and metalloproteinase domain-containing protein 15): listed by ConnectomeDB2025; inferred from the human pair; PMID 9914169
Adam17 (Disintegrin and metalloproteinase domain-containing protein 17): listed by ConnectomeDB2025; inferred from the human pair; PMID 14970227
Aggf1: listed by ConnectomeDB2025; inferred from the human pair; PMID 34551592
Angpt1 (Angiopoietin-1): listed by ConnectomeDB2025; inferred from the human pair; PMID 15781448
Angpt2 (Angiopoietin-2): listed by ConnectomeDB2025; inferred from the human pair; PMID 16424009
Angptl2: listed by ConnectomeDB2025; inferred from the human pair; PMID 29074299
Angptl4 (Angiopoietin-related protein 4): listed by ConnectomeDB2025; inferred from the human pair; PMID 21841165
Ccn2 (CCN family member 2): listed by ConnectomeDB2025; PMID 18167060
Ccn3 (CCN family member 3): listed by ConnectomeDB2025; inferred from the human pair; PMID 12695522
Ccn4 (CCN family member 4): listed by ConnectomeDB2025; inferred from the human pair; PMID 29330021
Cd40lg (CD40 ligand): listed by ConnectomeDB2025; inferred from the human pair; PMID 22461623, 33571526
Col18a1: listed by ConnectomeDB2025; inferred from the human pair; PMID 11158588, 12682293
Col4a3: listed by ConnectomeDB2025; inferred from the human pair; PMID 12682293
Cxcl12: listed by ConnectomeDB2025; inferred from the human pair; PMID 29301984
Fbn1: listed by ConnectomeDB2025; inferred from the human pair; PMID 12807887, 20686071
Fga (Fibrinogen alpha chain): listed by ConnectomeDB2025; inferred from the human pair; PMID 11011154
Fn1 (Fibronectin): listed by ConnectomeDB2025; inferred from the human pair; PMID 36812915, 9211865
Il1b (Interleukin-1 beta): listed by ConnectomeDB2025; inferred from the human pair; PMID 29030430
L1cam (Neural cell adhesion molecule L1): listed by ConnectomeDB2025; inferred from the human pair; PMID 10871287, 8557754, 9396761
Mia (Melanoma-derived growth regulatory protein): listed by ConnectomeDB2025; inferred from the human pair; PMID 16517605
Pla2g2a (Phospholipase A2, membrane associated): listed by ConnectomeDB2025; inferred from the human pair; PMID 25398877
Spon2 (Spondin-2): listed by ConnectomeDB2025; inferred from the human pair; PMID 16917498, 29440144
Spp1 (Osteopontin): listed by ConnectomeDB2025; PMID 39721032
Tgm2 (Protein-glutamine gamma-glutamyltransferase 2): listed by ConnectomeDB2025; inferred from the human pair; PMID 10816592
Thbs4 (Thrombospondin-4): listed by ConnectomeDB2025; inferred from the human pair; PMID 32567740
Thy1 (Thy-1 membrane glycoprotein): listed by ConnectomeDB2025; inferred from the human pair; PMID 25216363
Vtn: listed by ConnectomeDB2025; inferred from the human pair; PMID 11331280

Receptor: Itga5